# Type 1 Duane Retraction Syndrome
Organism: Homo sapiens
Source: DisGeNet, disease

Members (3):
- CHN1, MAFB, SALL4